Caption: GD-NAIs exhibit anti-CML activity by targeting multiple pathways, including PD-L1 expression and the PD-1 checkpoint pathway in cancer, PI3K/AKT, JAK/STAT, TGF-β, estrogen, Notch and Wnt signaling pathways.
Paper: Integrated Chemical Characterization, Network Pharmacology and Transcriptomics to Explore the Mechanism of Sesquiterpenoids Isolated from Gynura divaricata (L.) DC. against Chronic Myelogenous Leukemia. Xinyuan Ye, et al. Pharmaceuticals (Basel). 2022 Nov;15(11):1435. PMC9693606, F10
Pathway figure: Integrated Chemical Characterization, Network Pharmacology and Transcriptomics to Explore the Mechanism of Sesquiterpenoids Isolated from Gynura divaricata (L.) DC. against Chronic Myelogenous Leukemia
